A biochemical reaction

Equation
Carminate + Oxygen <=> 3'-Dehydrocarminate + Hydrogen peroxide

Compounds
- Oxygen (C00007, O2)
- Hydrogen peroxide (C00027, H2O2)
- Carminate (C11254, C22H20O13)
- 3'-Dehydrocarminate (C22530, C22H18O13)

This reaction is carminate:oxygen 3'-oxidoreductase (H2O2-forming).
KEGG reaction R13033

Enzymes
- C-glycoside oxidase (EC 1.1.3.50)
